clofexamide
Homo sapiens, Comparative Toxicogenomics Database, MeSH C004687

Clofexamide results in decreased activity of protein:
- KCNH2 (PMID 28551711)
